# menaquinone-9 beta-reductase
KEGG ortholog K21401
Symbol: menJ
EC: 1.3.99.38

Functional classification
KEGG Orthology (KO) > Not Included in Pathway or Brite > Unclassified: metabolism > Enzymes with EC numbers
Enzymes > 1. Oxidoreductases > 1.3  Acting on the CH-CH group of donors > 1.3.99  With unknown physiological acceptors > 1.3.99.38  menaquinone-9 beta-reductase

Genes in model organisms
Mycobacterium tuberculosis H37Rv: Rv0561c

Cross-references
COG: COG0644

References
Upadhyay A et al. Partial Saturation of Menaquinone in Mycobacterium tuberculosis: Function and Essentiality of a Novel Reductase, MenJ. ACS Cent Sci 1:292-302 (2015) doi:10.1021/acscentsci.5b00212
